mixed lineage kinase domain like pseudokinase
Class: enzyme
Family: TKL-unique family
Genes: human MLKL; mouse Mlkl; rat Mlkl

Ligands:
MLKL compound 1 (inhibitor, inhibition; pIC50 6.3-7.0; human; PMID 25288762)
compound 56 [PMID: 36136378] (inhibitor, inhibition; pEC50 7.1; human; PMID 36136378)
MLKL compound 1 (binding; pKd 5.0; human; PMID 25288762)